Olfr1286 (MGI:MGI:3031120)
Organism: Mus musculus
Type: Gene Ontology causal activity model

Annotated activities:
- Or4k40 acts causally upstream of or within G protein-coupled receptor signaling pathway [PMID 14611657]
- Or4k40 acts causally upstream of or within sensory perception of smell [PMID 14611657]
- Or4k40 has olfactory receptor activity [PMID 14611657]
Other statements:
- Or4k40 (located in membrane) [PMID 14611657]